Kim2021 - Development of a Genome-Scale Metabolic Model and Phenome Analysis of the Probiotic Escherichia coli Strain Nissle 1917 (BioModels BIOMD0000001062): Transport reactions (part 2 of 9)
Organism: Escherichia coli
924 reactions and 476 genes.
The model assigns no subsystems; reactions are grouped by the KEGG pathway of their KEGG reaction, so a group may be only a fragment of its pathway.

reaction | equation | compartment | EC | gene rule | PMID
GBBTNtex: Gamma-butyrobetaine transport via diffusion (extracellular to periplasm) | Gamma-butyrobetaine [extracellular space] <-> Gamma-butyrobetaine [periplasm] | several | - | phoE [ECOLIN_RS01820] or ompF [ECOLIN_RS04920] or ompN [ECOLIN_RS08090] or ompC [ECOLIN_RS12935] | -
ATPS4rpp: ATP synthase (four protons for one ATP) (periplasm) | ADP [cytosol] + 4 H+ [periplasm] + Phosphate [cytosol] <-> ATP [cytosol] + H2O [cytosol] + 3 H+ [cytosol] | several | 3.6.3.14 | (atpI [ECOLIN_RS21505] and atpC [ECOLIN_RS25860] and atpG [ECOLIN_RS21475] and atpH [ECOLIN_RS21485] and atpA [ECOLIN_RS21480] and atpD [ECOLIN_RS21470] and atpB [ECOLIN_RS21500] and atpF [ECOLIN_RS21490] and atpE [ECOLIN_RS21495]) or (atpC [ECOLIN_RS25860] and atpG [ECOLIN_RS21475] and atpH [ECOLIN_RS21485] and atpA [ECOLIN_RS21480] and atpD [ECOLIN_RS21470] and atpB [ECOLIN_RS21500] and atpF [ECOLIN_RS21490] and atpE [ECOLIN_RS21495]) | -
INDOLEtex: Indole transport via diffusion (extracellular to periplasm) | Indole [extracellular space] <-> Indole [periplasm] | several | - | phoE [ECOLIN_RS01820] or ompF [ECOLIN_RS04920] or ompN [ECOLIN_RS08090] or ompC [ECOLIN_RS12935] | -
INDOLEt2rpp: Indole transport via proton symport, reversible (periplasm) | H+ [periplasm] + Indole [periplasm] -> H+ [cytosol] + Indole [cytosol] | several | - | mtr [ECOLIN_RS18155] | -
INDOLEt2pp: Indole transport via proton symport, irreversible (periplasm) | H+ [cytosol] + Indole [cytosol] -> H+ [periplasm] + Indole [periplasm] | several | - | acrF [ECOLIN_RS18755] and acrE [ECOLIN_RS18750] and tolC [ECOLIN_RS17515] | -
L_LACtex: L-lactate transport via diffusion (extracellular to periplasm) | L-Lactate [extracellular space] <-> L-Lactate [periplasm] | several | - | ompF [ECOLIN_RS04920] or ompN [ECOLIN_RS08090] or ompC [ECOLIN_RS12935] or phoE [ECOLIN_RS01820] | -
L_LACt2rpp: L-lactate reversible transport via proton symport (periplasm) | H+ [periplasm] + L-Lactate [periplasm] <-> H+ [cytosol] + L-Lactate [cytosol] | several | - | lldP [ECOLIN_RS20570] or glcA [ECOLIN_RS17115] | -
CO2tpp: CO2 transporter via diffusion (periplasm) | CO2 [periplasm] <-> CO2 [cytosol] | several | - | none (spontaneous) | -
HIStex: L-histidine transport via diffusion (extracellular to periplasm) | L-Histidine [extracellular space] <-> L-Histidine [periplasm] | several | - | phoE [ECOLIN_RS01820] or ompF [ECOLIN_RS04920] or ompN [ECOLIN_RS08090] or ompC [ECOLIN_RS12935] | -
HISabcpp: L-histidine transport via ABC system (periplasm) | ATP [cytosol] + H2O [cytosol] + L-Histidine [periplasm] -> ADP [cytosol] + H+ [cytosol] + L-Histidine [cytosol] + Phosphate [cytosol] | several | 3.6.3.21 | hisM [ECOLIN_RS13380] and hisP [ECOLIN_RS13375] and hisQ [ECOLIN_RS13385] and hisJ [ECOLIN_RS13390] | -
HISt2rpp: L-histidine reversible transport via proton symport (periplasm) | H+ [periplasm] + L-Histidine [periplasm] <-> H+ [cytosol] + L-Histidine [cytosol] | several | - | aroP [ECOLIN_RS00600] | -
HXAtex: Hexanoate transport via diffusion (extracellular to periplasm) | Hexanoate (n-C6:0) [extracellular space] <-> Hexanoate (n-C6:0) [periplasm] | several | - | phoE [ECOLIN_RS01820] or ompF [ECOLIN_RS04920] or ompN [ECOLIN_RS08090] or ompC [ECOLIN_RS12935] | -
FACOAL60t2pp: Fatty-acid-CoA ligase (hexanoate transport via vectoral Co-A coupling) | ATP [cytosol] + CoA [cytosol] + H+ [periplasm] + Hexanoate (n-C6:0) [periplasm] -> AMP [cytosol] + H+ [cytosol] + Hexanoyl-CoA (n-C6:0CoA) [cytosol] + Diphosphate [cytosol] | several | - | fadD [ECOLIN_RS10040] or fadK [ECOLIN_RS09505] | -
HEXt2rpp: Hexanoate transport via proton symport, reversible (periplasm) | H+ [periplasm] + Hexanoate (n-C6:0) [periplasm] <-> H+ [cytosol] + Hexanoate (n-C6:0) [cytosol] | several | - | atoE [ECOLIN_RS12980] | -
HYXNtex: Hypoxanthine transport via diffusion (extracellular to periplasm) | Hypoxanthine [extracellular space] <-> Hypoxanthine [periplasm] | several | - | ompC [ECOLIN_RS12935] or phoE [ECOLIN_RS01820] or ompF [ECOLIN_RS04920] or ompN [ECOLIN_RS08090] | -
HYXNtpp: Hypoxanthine transport (periplasm) | Hypoxanthine [periplasm] <-> Hypoxanthine [cytosol] | several | - | ghxP [ECOLIN_RS23515] or ghxQ [ECOLIN_RS16070] | -
IDONtex: L-idonate transport via diffusion (extracellular to periplasm) | L-Idonate [extracellular space] <-> L-Idonate [periplasm] | several | - | phoE [ECOLIN_RS01820] or ompF [ECOLIN_RS04920] or ompN [ECOLIN_RS08090] or ompC [ECOLIN_RS12935] | -
ILEtex: L-isoleucine transport via diffusion (extracellular to periplasm) | L-Isoleucine [extracellular space] <-> L-Isoleucine [periplasm] | several | - | phoE [ECOLIN_RS01820] or ompF [ECOLIN_RS04920] or ompN [ECOLIN_RS08090] or ompC [ECOLIN_RS12935] | -
ILEabcpp: L-isoleucine transport via ABC system (periplasm) | ATP [cytosol] + H2O [cytosol] + L-Isoleucine [periplasm] -> ADP [cytosol] + H+ [cytosol] + L-Isoleucine [cytosol] + Phosphate [cytosol] | several | - | livM [ECOLIN_RS19765] and livG [ECOLIN_RS19760] and livJ [ECOLIN_RS19790] and livH [ECOLIN_RS19770] and livF [ECOLIN_RS19755] | -
ILEt3pp: L-isoleucine transport out via proton antiport (periplasm) | H+ [periplasm] + L-Isoleucine [cytosol] -> H+ [cytosol] + L-Isoleucine [periplasm] | several | - | yjeH [ECOLIN_RS24055] | -
ILEt2rpp: L-isoleucine reversible transport via proton symport (periplasm) | H+ [periplasm] + L-Isoleucine [periplasm] -> H+ [cytosol] + L-Isoleucine [cytosol] | several | - | brnQ [ECOLIN_RS02420] | -
INSTtex: Inositol transport via diffusion (extracellular to periplasm) | Myo-Inositol [extracellular space] <-> Myo-Inositol [periplasm] | several | - | phoE [ECOLIN_RS01820] or ompF [ECOLIN_RS04920] or ompN [ECOLIN_RS08090] or ompC [ECOLIN_RS12935] | -
INOSTt4pp: Na+/myo-inositol symporter (periplasm) | Myo-Inositol [periplasm] + Sodium [periplasm] -> Myo-Inositol [cytosol] + Sodium [cytosol] | several | - | yidK [ECOLIN_RS21215] | -
INSTt2: Inositol transport in via proton symport | H+ [extracellular space] + Myo-Inositol [extracellular space] <-> H+ [cytosol] + Myo-Inositol [cytosol] | several | - | - | -
INOSTtpp: Myo-inositol transport | H+ [periplasm] + Myo-Inositol [periplasm] -> H+ [cytosol] + Myo-Inositol [cytosol] | several | - | - | -
INStex: Inosine transport via diffusion (extracellular to periplasm) | Inosine [extracellular space] <-> Inosine [periplasm] | several | - | phoE [ECOLIN_RS01820] or ompC [ECOLIN_RS12935] or ompF [ECOLIN_RS04920] | -
INSt2pp: Inosine transport in via proton symport (periplasm) | H+ [periplasm] + Inosine [periplasm] -> H+ [cytosol] + Inosine [cytosol] | several | - | nupG [ECOLIN_RS16485] or nupC [ECOLIN_RS13760] | -
INSt3pp: Inosine transport out via proton antiport (perisplasm) | H+ [periplasm] + Inosine [cytosol] -> H+ [cytosol] + Inosine [periplasm] | several | - | nepI [ECOLIN_RS21125] | -
Ktex: Potassium transport via diffusion (extracellular to periplasm) | Potassium [extracellular space] <-> Potassium [periplasm] | several | - | phoE [ECOLIN_RS01820] or ompF [ECOLIN_RS04920] or ompN [ECOLIN_RS08090] or ompC [ECOLIN_RS12935] | -
Kt2pp: Potassium transport in via proton symport (periplasm) | Potassium [periplasm] + H+ [periplasm] -> Potassium [cytosol] + H+ [cytosol] | several | - | (trkH [ECOLIN_RS22195] and sapD [ECOLIN_RS07810] and trkA [ECOLIN_RS18880]) or kch [ECOLIN_RS07550] or kup [ECOLIN_RS21545] | -
Kt3pp: Potassium transport out via proton antiport (periplasm) | H+ [periplasm] + Potassium [cytosol] -> H+ [cytosol] + Potassium [periplasm] | several | - | kefB [ECOLIN_RS19190] or kefC [ECOLIN_RS00255] or chaA [ECOLIN_RS07350] or mdfA [ECOLIN_RS04475] | -
Kabcpp: Potassium ABC transporter (periplasm) | ATP [cytosol] + H2O [cytosol] + Potassium [periplasm] -> ADP [cytosol] + H+ [cytosol] + Potassium [cytosol] + Phosphate [cytosol] | several | 3.6.3.10, 3.6.3.12 | (kdpA [ECOLIN_RS03770] and kdpB [ECOLIN_RS25845] and kdpC [ECOLIN_RS25840]) or (kdpA [ECOLIN_RS03770] and kdpC [ECOLIN_RS25840] and kdpB [ECOLIN_RS25845] and kdpF [ECOLIN_RS03775]) | -
GLCRtex: D-glucarate transport via diffusion (extracellular to periplasm) | D-Glucarate [extracellular space] <-> D-Glucarate [periplasm] | several | - | phoE [ECOLIN_RS01820] or ompF [ECOLIN_RS04920] or ompN [ECOLIN_RS08090] or ompC [ECOLIN_RS12935] | -
GLCRt2rpp: D-glucarate transport via proton symport, reversible (periplasm) | D-Glucarate [periplasm] + H+ [periplasm] <-> D-Glucarate [cytosol] + H+ [cytosol] | several | - | garP [ECOLIN_RS17970] or gudP [ECOLIN_RS15540] | -
GLCNtex: D-gluconate transport via diffusion (extracellular to periplasm) | D-Gluconate [extracellular space] <-> D-Gluconate [periplasm] | several | - | phoE [ECOLIN_RS01820] or ompF [ECOLIN_RS04920] or ompN [ECOLIN_RS08090] or ompC [ECOLIN_RS12935] | -
GLCNt2rpp: D-gluconate transport via proton symport, reversible (periplasm) | D-Gluconate [periplasm] + H+ [periplasm] <-> D-Gluconate [cytosol] + H+ [cytosol] | several | - | gntU [ECOLIN_RS19665] or gntT [ECOLIN_RS19505] | -
GLCURtex: D-glucuronat transport via diffusion (extracellular to periplasm) | D-Glucuronate [extracellular space] <-> D-Glucuronate [periplasm] | several | - | phoE [ECOLIN_RS01820] or ompF [ECOLIN_RS04920] or ompN [ECOLIN_RS08090] or ompC [ECOLIN_RS12935] | -
GLCURt2rpp: D-glucuronate transport via proton symport, reversible (periplasm) | D-Glucuronate [periplasm] + H+ [periplasm] <-> D-Glucuronate [cytosol] + H+ [cytosol] | several | - | kdgT [ECOLIN_RS22525] or exuT [ECOLIN_RS17835] | -
GLNtex: L-glutamine transport via diffusion (extracellular to periplasm) | L-Glutamine [extracellular space] <-> L-Glutamine [periplasm] | several | - | ompF [ECOLIN_RS04920] or ompN [ECOLIN_RS08090] or ompC [ECOLIN_RS12935] or phoE [ECOLIN_RS01820] | -
GLNabcpp: L-glutamine transport via ABC system (periplasm) | ATP [cytosol] + L-Glutamine [periplasm] + H2O [cytosol] -> ADP [cytosol] + L-Glutamine [cytosol] + H+ [cytosol] + Phosphate [cytosol] | several | 3.6.3.21 | glnH [ECOLIN_RS04320] and glnQ [ECOLIN_RS04310] and glnP [ECOLIN_RS04315] | -
O2tex: Oxygen transport via diffusion (extracellular to periplasm) | O2 [extracellular space] <-> O2 [periplasm] | several | - | phoE [ECOLIN_RS01820] or ompF [ECOLIN_RS04920] or ompN [ECOLIN_RS08090] or ompC [ECOLIN_RS12935] | -
OCTAtex: Octanoate transport via diffusion (extracellular to periplasm) | Octanoate (n-C8:0) [extracellular space] <-> Octanoate (n-C8:0) [periplasm] | several | - | phoE [ECOLIN_RS01820] or ompF [ECOLIN_RS04920] or ompN [ECOLIN_RS08090] or ompC [ECOLIN_RS12935] | -
FACOAL80t2pp: Fatty-acid-CoA ligase (octanoate transport via vectoral Co-A coupling) | ATP [cytosol] + CoA [cytosol] + H+ [periplasm] + Octanoate (n-C8:0) [periplasm] -> AMP [cytosol] + H+ [cytosol] + Octanoyl-CoA (n-C8:0CoA) [cytosol] + Diphosphate [cytosol] | several | - | fadD [ECOLIN_RS10040] or fadK [ECOLIN_RS09505] | -
D_LACtex: D-lactate transport via diffusion (extracellular to periplasm) | D-Lactate [extracellular space] <-> D-Lactate [periplasm] | several | - | phoE [ECOLIN_RS01820] or ompF [ECOLIN_RS04920] or ompN [ECOLIN_RS08090] or ompC [ECOLIN_RS12935] | -
D_LACt2pp: D-lactate transport via proton symport (periplasm) | H+ [periplasm] + D-Lactate [periplasm] <-> H+ [cytosol] + D-Lactate [cytosol] | several | - | lldP [ECOLIN_RS20570] or glcA [ECOLIN_RS17115] | -
ORNtex: Ornithine transport via diffusion (extracellular to periplasm) | Ornithine [extracellular space] <-> Ornithine [periplasm] | several | - | phoE [ECOLIN_RS01820] or ompF [ECOLIN_RS04920] or ompN [ECOLIN_RS08090] or ompC [ECOLIN_RS12935] | -
FRULYStex: Fructoselysine transporter via diffusion (extracellular) | Fructoselysine [extracellular space] <-> Fructoselysine [periplasm] | several | - | phoE [ECOLIN_RS01820] or ompF [ECOLIN_RS04920] or ompN [ECOLIN_RS08090] or ompC [ECOLIN_RS12935] | -
MALTtexi: MaltoseMaltotriose transport via diffusion (extracellular to periplasm) irreversible | Maltose [extracellular space] -> Maltose [periplasm] | several | - | lamB [ECOLIN_RS23305] | -
MALTabcpp: Maltose transport via ABC system (periplasm) | ATP [cytosol] + H2O [cytosol] + Maltose [periplasm] -> ADP [cytosol] + H+ [cytosol] + Maltose [cytosol] + Phosphate [cytosol] | several | 3.6.3.19 | malF [ECOLIN_RS23285] and malK [ECOLIN_RS23300] and malG [ECOLIN_RS23280] and malE [ECOLIN_RS23290] | -
MALTptspp: Maltose transport via PEP:Pyr PTS (periplasm) | Maltose [periplasm] + Phosphoenolpyruvate [cytosol] -> Maltose 6'-phosphate [cytosol] + Pyruvate [cytosol] | several | - | malX [ECOLIN_RS09045] and crr [ECOLIN_RS13885] and ptsH [ECOLIN_RS13875] and ptsI [ECOLIN_RS13880] | -
GLCtex_copy1: Glucose transport via diffusion (extracellular to periplasm) | D-Glucose [extracellular space] -> D-Glucose [periplasm] | several | - | lamB [ECOLIN_RS23305] | -
GLCDpp: Glucose dehydrogenase (ubiquinone-8 as acceptor) (periplasm) | D-Glucose [periplasm] + H2O [periplasm] + Ubiquinone-8 [cytosol] -> D-Gluconate [periplasm] + H+ [periplasm] + Ubiquinol-8 [cytosol] | several | - | gcd [ECOLIN_RS00690] or yliI [ECOLIN_RS04450] | -
GLCptspp: D-glucose transport via PEP:Pyr PTS (periplasm) | D-Glucose [periplasm] + Phosphoenolpyruvate [cytosol] -> D-Glucose 6-phosphate [cytosol] + Pyruvate [cytosol] | several | - | (malX [ECOLIN_RS09045] and ptsH [ECOLIN_RS13875] and crr [ECOLIN_RS13885] and ptsI [ECOLIN_RS13880]) or (ptsG [ECOLIN_RS06355] and ptsI [ECOLIN_RS13880] and ptsH [ECOLIN_RS13875] and crr [ECOLIN_RS13885]) or (manZ [ECOLIN_RS10120] and ptsH [ECOLIN_RS13875] and manY [ECOLIN_RS10115] and manX [ECOLIN_RS10110] and ptsI [ECOLIN_RS13880]) | -
GLCt2pp: D-glucose transport in via proton symport (periplasm) | D-Glucose [periplasm] + H+ [periplasm] -> D-Glucose [cytosol] + H+ [cytosol] | several | - | galP [ECOLIN_RS16375] | -
GLCabcpp: D-glucose transport via ABC system (periplasm) | ATP [cytosol] + D-Glucose [periplasm] + H2O [cytosol] -> ADP [cytosol] + D-Glucose [cytosol] + H+ [cytosol] + Phosphate [cytosol] | several | 3.6.3.17 | mglA [ECOLIN_RS26145] and mglC [ECOLIN_RS26150] and mglB [ECOLIN_RS12580] | -
GLCtex_copy2: Glucose transport via diffusion (extracellular to periplasm) | D-Glucose [extracellular space] <-> D-Glucose [periplasm] | several | - | phoE [ECOLIN_RS01820] or ompF [ECOLIN_RS04920] or ompN [ECOLIN_RS08090] or ompC [ECOLIN_RS12935] | -
FE3DCITtonex: Ferric-dicitrate transport via ton system (extracellular) | Fe(III)dicitrate [extracellular space] + H+ [periplasm] -> Fe(III)dicitrate [periplasm] + H+ [cytosol] | several | - | tonB [ECOLIN_RS07560] and exbD [ECOLIN_RS17300] and exbB [ECOLIN_RS17305] and fecA [ECOLIN_RS25760] | -
FE3DCITabcpp: Iron transport from ferric-dicitrate via ABC system (periplasm) | Fe(III)dicitrate [periplasm] + ATP [cytosol] + H2O [cytosol] -> Iron (Fe3+) [cytosol] + ADP [cytosol] + 2 Citrate [cytosol] + H+ [cytosol] + Phosphate [cytosol] | several | - | fecE [ECOLIN_RS25780] and fecD [ECOLIN_RS25775] and fecC [ECOLIN_RS25770] and fecB [ECOLIN_RS25765] | -
CITt3pp: Citrate transport out via proton antiport (periplasm) | Citrate [cytosol] + H+ [periplasm] -> Citrate [periplasm] + H+ [cytosol] | several | - | - | -
CITtex: Citrate transport via diffusion (extracellular to periplasm) | Citrate [extracellular space] <-> Citrate [periplasm] | several | - | phoE [ECOLIN_RS01820] or ompF [ECOLIN_RS04920] or ompN [ECOLIN_RS08090] or ompC [ECOLIN_RS12935] | -
ASPtex: L-aspartate transport via diffusion (extracellular to periplasm) | L-Aspartate [extracellular space] <-> L-Aspartate [periplasm] | several | - | phoE [ECOLIN_RS01820] or ompF [ECOLIN_RS04920] or ompN [ECOLIN_RS08090] or ompC [ECOLIN_RS12935] | -
ASPabcpp: L-aspartate transport via ABC system (periplasm) | L-Aspartate [periplasm] + ATP [cytosol] + H2O [cytosol] -> ADP [cytosol] + L-Aspartate [cytosol] + H+ [cytosol] + Phosphate [cytosol] | several | 3.6.3.21 | gltJ [ECOLIN_RS03520] and gltL [ECOLIN_RS03510] and gltI [ECOLIN_RS03525] and gltK [ECOLIN_RS03515] | -
SUCASPtpp: Succinate:aspartate antiporter (periplasm) | L-Aspartate [periplasm] + Succinate [cytosol] <-> L-Aspartate [cytosol] + Succinate [periplasm] | several | - | dcuA [ECOLIN_RS24040] or dcuB [ECOLIN_RS23855] or dcuC [ECOLIN_RS03390] | -
ASPtpp: L-aspartate uptake via facillitated diffusion | L-Aspartate [periplasm] <-> L-Aspartate [cytosol] | several | - | dauA [ECOLIN_RS07295] | -
SUCCt2_2pp: Succinate transport via proton symport (2 H) (periplasm) | 2 H+ [periplasm] + Succinate [periplasm] -> 2 H+ [cytosol] + Succinate [cytosol] | several | - | dctA [ECOLIN_RS20180] or satP [ECOLIN_RS00060] | -
SUCFUMtpp: Succinate:fumarate antiporter (periplasm) | Fumarate [periplasm] + Succinate [cytosol] <-> Fumarate [cytosol] + Succinate [periplasm] | several | - | dcuB [ECOLIN_RS23855] or dcuC [ECOLIN_RS03390] or dcuA [ECOLIN_RS24040] | -
FUMt1pp: Fumarate transport via diffusion in (periplasm) | Fumarate [periplasm] <-> Fumarate [cytosol] | several | - | dauA [ECOLIN_RS07295] | -
SUCCtex: Succinate transport via diffusion (extracellular to periplasm) | Succinate [extracellular space] <-> Succinate [periplasm] | several | - | phoE [ECOLIN_RS01820] or ompF [ECOLIN_RS04920] or ompN [ECOLIN_RS08090] or ompC [ECOLIN_RS12935] | -
SUCCt2_3pp: Succintate transport via proton symport (3 H) (periplasm) | 3 H+ [periplasm] + Succinate [periplasm] -> 3 H+ [cytosol] + Succinate [cytosol] | several | - | dcuB [ECOLIN_RS23855] or dcuA [ECOLIN_RS24040] | -
TARTRt7pp: Tartrate/succinate antiporter (periplasm) | L-tartrate [periplasm] + Succinate [cytosol] -> Succinate [periplasm] + L-tartrate [cytosol] | several | - | ttdT [ECOLIN_RS17685] | - Closed in the default model.
SUCMALtpp: Succinate:malate antiporter (periplasm) | L-Malate [periplasm] + Succinate [cytosol] <-> L-Malate [cytosol] + Succinate [periplasm] | several | - | dcuA [ECOLIN_RS24040] or dcuB [ECOLIN_RS23855] or dcuC [ECOLIN_RS03390] | -
MALt3pp: L-malate transport out via proton antiport (periplasm) | H+ [periplasm] + L-Malate [cytosol] -> H+ [cytosol] + L-Malate [periplasm] | several | - | - | -
MALt2_2pp: Malate transport via proton symport (2 H) (periplasm) | L-Malate [periplasm] + 2 H+ [periplasm] -> 2 H+ [cytosol] + L-Malate [cytosol] | several | - | dctA [ECOLIN_RS20180] | -
MALt2_3pp: Malate transport via proton symport (3 H) (periplasm) | 3 H+ [periplasm] + L-Malate [periplasm] -> 3 H+ [cytosol] + L-Malate [cytosol] | several | - | dcuB [ECOLIN_RS23855] or dcuA [ECOLIN_RS24040] | -
MALtex: Malate transport via diffusion (extracellular to periplasm) | L-Malate [extracellular space] <-> L-Malate [periplasm] | several | - | phoE [ECOLIN_RS01820] or ompF [ECOLIN_RS04920] or ompN [ECOLIN_RS08090] or ompC [ECOLIN_RS12935] | -
SUCCt1pp: Succinate transport via diffusion in (periplasm) | Succinate [periplasm] <-> Succinate [cytosol] | several | - | dauA [ECOLIN_RS07295] | -
SUCTARTtpp: Succinate:D-tartrate antiporter (periplasm) | Succinate [cytosol] + D-tartrate [periplasm] -> Succinate [periplasm] + D-tartrate [cytosol] | several | - | dcuB [ECOLIN_RS23855] | - Closed in the default model.
SUCCt3pp: Succinate transport out via proton antiport (periplasm) | H+ [periplasm] + Succinate [cytosol] -> H+ [cytosol] + Succinate [periplasm] | several | - | - | -
TARTRtpp: Tartrate facilitated transport periplasm | L-tartrate [periplasm] <-> L-tartrate [cytosol] | several | - | - | -
ASPt2pp: L-aspartate transport in via proton symport (periplasm) | L-Aspartate [periplasm] + H+ [periplasm] -> L-Aspartate [cytosol] + H+ [cytosol] | several | - | gltP [ECOLIN_RS23590] | -
ASPt2_2pp: Aspartate transport via proton symport (2 H) (periplasm) | L-Aspartate [periplasm] + 2 H+ [periplasm] -> L-Aspartate [cytosol] + 2 H+ [cytosol] | several | - | dctA [ECOLIN_RS20180] | -
ASPt2_3pp: L-asparate transport via proton symport (3 H) (periplasm) | L-Aspartate [periplasm] + 3 H+ [periplasm] -> L-Aspartate [cytosol] + 3 H+ [cytosol] | several | - | dcuA [ECOLIN_RS24040] or dcuB [ECOLIN_RS23855] | -
ASPt2pp_copy1: L-aspartate transport in via proton symport (periplasm) | L-Aspartate [periplasm] + H+ [periplasm] -> L-Aspartate [cytosol] + H+ [cytosol] | several | - | gltP [ECOLIN_RS23590] | -
PHEtex: L-phenylalanine transport via diffusion (extracellular to periplasm) | L-Phenylalanine [extracellular space] <-> L-Phenylalanine [periplasm] | several | - | phoE [ECOLIN_RS01820] or ompF [ECOLIN_RS04920] or ompN [ECOLIN_RS08090] or ompC [ECOLIN_RS12935] | -
PHEt2rpp: L-phenylalanine reversible transport via proton symport (periplasm) | H+ [periplasm] + L-Phenylalanine [periplasm] <-> H+ [cytosol] + L-Phenylalanine [cytosol] | several | - | pheP [ECOLIN_RS03150] or aroP [ECOLIN_RS00600] | -
PHEtipp: L-phenylalanine transport out (periplasm) | L-Phenylalanine [cytosol] -> L-Phenylalanine [periplasm] | several | - | yddG [ECOLIN_RS08485] | -
FEENTERtonex: Fe-enterobactin transport via ton system (extracellular) | Fe-enterobactin [extracellular space] + H+ [periplasm] -> Fe-enterobactin [periplasm] + H+ [cytosol] | several | - | fepA [ECOLIN_RS03205] and tonB [ECOLIN_RS07560] and exbD [ECOLIN_RS17300] and exbB [ECOLIN_RS17305] | -
FEENTERabcpp: Fe-enterobactin transport via ABC system (periplasm) | Fe-enterobactin [periplasm] + ATP [cytosol] + H2O [cytosol] -> Fe-enterobactin [cytosol] + ADP [cytosol] + H+ [cytosol] + Phosphate [cytosol] | several | 3.6.3.34 | fepG [ECOLIN_RS03235] and fepB [ECOLIN_RS03250] and fepD [ECOLIN_RS03240] and fepC [ECOLIN_RS03230] | -
PItex: Phosphate transport via diffusion (extracellular to periplasm) | Phosphate [extracellular space] <-> Phosphate [periplasm] | several | - | phoE [ECOLIN_RS01820] or ompF [ECOLIN_RS04920] or ompN [ECOLIN_RS08090] or ompC [ECOLIN_RS12935] | -
CYTBDpp: Cytochrome oxidase bd (ubiquinol-8: 2 protons) (periplasm) | 2 H+ [cytosol] + 0.5 O2 [cytosol] + Ubiquinol-8 [cytosol] -> H2O [cytosol] + 2 H+ [periplasm] + Ubiquinone-8 [cytosol] | several | - | (appC [ECOLIN_RS05140] and appB [ECOLIN_RS05145]) or (cydB [ECOLIN_RS03905] and cydA [ECOLIN_RS03900] and cydX [ECOLIN_RS03910]) | -
RMNtex: L-rhamnose transport via diffusion (extracellular to periplasm) | L-Rhamnose [extracellular space] <-> L-Rhamnose [periplasm] | several | - | phoE [ECOLIN_RS01820] or ompC [ECOLIN_RS12935] or ompF [ECOLIN_RS04920] or ompN [ECOLIN_RS08090] | -
RMNtpp: L-rhamnose transport via proton symport (periplasm) | H+ [periplasm] + L-Rhamnose [periplasm] -> H+ [cytosol] + L-Rhamnose [cytosol] | several | - | rhaT [ECOLIN_RS22510] | -
MALTTRtexi: Maltotriose transport via diffusion (extracellular to periplasm) irreversible | Maltotriose [extracellular space] -> Maltotriose [periplasm] | several | - | lamB [ECOLIN_RS23305] | -
MALTTRabcpp: Maltotriose transport via ABC system (periplasm) | ATP [cytosol] + H2O [cytosol] + Maltotriose [periplasm] -> ADP [cytosol] + H+ [cytosol] + Maltotriose [cytosol] + Phosphate [cytosol] | several | 3.6.3 | malE [ECOLIN_RS23290] and malK [ECOLIN_RS23300] and malF [ECOLIN_RS23285] and malG [ECOLIN_RS23280] | -
MALTTTRtexi: MaltotetraoseMaltotriose transport via diffusion (extracellular to periplasm) irreversible | Maltotetraose [extracellular space] -> Maltotetraose [periplasm] | several | - | lamB [ECOLIN_RS23305] | -
MALTTTRabcpp: Maltotetraose transport via ABC system (periplasm) | ATP [cytosol] + H2O [cytosol] + Maltotetraose [periplasm] -> ADP [cytosol] + H+ [cytosol] + Maltotetraose [cytosol] + Phosphate [cytosol] | several | 3.6.3 | malF [ECOLIN_RS23285] and malG [ECOLIN_RS23280] and malE [ECOLIN_RS23290] and malK [ECOLIN_RS23300] | -
MALTPTtexi: MaltopentaoseMaltotriose transport via diffusion (extracellular to periplasm) irreversible | Maltopentaose [extracellular space] -> Maltopentaose [periplasm] | several | - | lamB [ECOLIN_RS23305] | -
MALTPTabcpp: Maltopentaose transport via ABC system (periplasm) | ATP [cytosol] + H2O [cytosol] + Maltopentaose [periplasm] -> ADP [cytosol] + H+ [cytosol] + Maltopentaose [cytosol] + Phosphate [cytosol] | several | - | malK [ECOLIN_RS23300] and malG [ECOLIN_RS23280] and malF [ECOLIN_RS23285] and malE [ECOLIN_RS23290] | -
LCTStex: Lactose transport via diffusion (extracellular to periplasm) | Lactose [extracellular space] <-> Lactose [periplasm] | several | - | phoE [ECOLIN_RS01820] or ompF [ECOLIN_RS04920] or ompN [ECOLIN_RS08090] or ompC [ECOLIN_RS12935] | -
LCTStpp: Lactose transport via proton symport (periplasm) | H+ [periplasm] + Lactose [periplasm] -> H+ [cytosol] + Lactose [cytosol] | several | - | lacY [ECOLIN_RS02185] | -
LCTSt3ipp: Lactose transport via proton aniport (periplasm) | H+ [periplasm] + Lactose [cytosol] -> H+ [cytosol] + Lactose [periplasm] | several | - | ydeA [ECOLIN_RS08720] or setB [ECOLIN_RS12690] | -
LEUtex: L-leucine transport via diffusion (extracellular to periplasm) | L-Leucine [extracellular space] <-> L-Leucine [periplasm] | several | - | phoE [ECOLIN_RS01820] or ompF [ECOLIN_RS04920] or ompN [ECOLIN_RS08090] or ompC [ECOLIN_RS12935] | -
LEUabcpp: L-leucine transport via ABC system (periplasm) | ATP [cytosol] + H2O [cytosol] + L-Leucine [periplasm] -> ADP [cytosol] + H+ [cytosol] + L-Leucine [cytosol] + Phosphate [cytosol] | several | - | (livG [ECOLIN_RS19760] and livJ [ECOLIN_RS19790] and livH [ECOLIN_RS19770] and livF [ECOLIN_RS19755] and livM [ECOLIN_RS19765]) or (livK [ECOLIN_RS19775] and livM [ECOLIN_RS19765] and livG [ECOLIN_RS19760] and livH [ECOLIN_RS19770] and livF [ECOLIN_RS19755]) | -
LEUt3pp: L-leucine transport out via proton antiport (periplasm) | H+ [periplasm] + L-Leucine [cytosol] -> H+ [cytosol] + L-Leucine [periplasm] | several | - | leuE [ECOLIN_RS10020] or yjeH [ECOLIN_RS24055] | -
LEUt2rpp: L-leucine reversible transport via proton symport (periplasm) | H+ [periplasm] + L-Leucine [periplasm] -> H+ [cytosol] + L-Leucine [cytosol] | several | - | brnQ [ECOLIN_RS02420] | -
LEUt4rpp: L-leucine transport in via sodium symport | L-Leucine [periplasm] + Sodium [periplasm] <-> L-Leucine [cytosol] + Sodium [cytosol] | several | - | brnQ [ECOLIN_RS02420] | -
LYStex: L-lysine transport via diffusion (extracellular to periplasm) | L-Lysine [extracellular space] <-> L-Lysine [periplasm] | several | - | phoE [ECOLIN_RS01820] or ompF [ECOLIN_RS04920] or ompN [ECOLIN_RS08090] or ompC [ECOLIN_RS12935] | -
CADVtpp: Lysine/Cadaverine antiporter (periplasm) | 1,5-Diaminopentane [cytosol] + H+ [periplasm] + L-Lysine [periplasm] -> 1,5-Diaminopentane [periplasm] + H+ [cytosol] + L-Lysine [cytosol] | several | - | cadB [ECOLIN_RS23910] | -
LYSt3pp: L-lysine transport out via proton antiport (cytoplasm to periplasm) | H+ [periplasm] + L-Lysine [cytosol] -> H+ [cytosol] + L-Lysine [periplasm] | several | - | argO [ECOLIN_RS16245] or lysO [ECOLIN_RS04650] | -
LYSt2pp: L-lysine transport in via proton symport (periplasm) | H+ [periplasm] + L-Lysine [periplasm] -> H+ [cytosol] + L-Lysine [cytosol] | several | - | lysP [ECOLIN_RS12625] | -